MNXR185736: phospholipase A2

Reaction: (9Z)-octadecenoate + 1-Acyl-sn-glycerol 3-phosphate = 1,2-di-(9Z-octadecenoyl)-sn-glycero-3-phosphate + H2O
Not balanced or not checked.
Compounds:
- (9Z)-octadecenoate (MNXM1364393; chebi:30823), C18H33O2, charge -1, SMILES CCCCCCCC/C=C\CCCCCCCC(=O)[O-]
- 1-Acyl-sn-glycerol 3-phosphate (MNXM728511; seedM:cpd00517), C4H6O7P*, charge -2, SMILES [*]C(=O)OC[C@@H](O)COP(=O)([O-])[O-]
- 1,2-di-(9Z-octadecenoyl)-sn-glycero-3-phosphate (MNXM737147; chebi:74546), C39H71O8P, charge -2, SMILES CCCCCCCC/C=C\CCCCCCCC(=O)OC[C@H](COP(=O)([O-])[O-])OC(=O)CCCCCCC/C=C\CCCCCCCC
- H2O (WATER; mnx:WATER), H2O, charge 0, SMILES [H]O[H]

The same reaction in each source database:
- ModelSEED rxn44454 (phospholipase A2): H2O + 1,2-(9Z-octadecenoyl)-sn-glycero-3-phosphate = H+ + 1-Acyl-sn-glycerol 3-phosphate + Oleate
